Curated chemical-gene interactions, Comparative Toxicogenomics Database
Organism: Homo sapiens

Interactions in context:
- the compound binds to and results in decreased activity of CYP1B1 protein (PMID 19563207)

Compound: 1-vinylpyrene (MeSH C065011)
